# Endonuclease G, mitochondrial (ENDOG, UniProt Q14249)

Organism: Homo sapiens
EC: 3.1.30.-

## Function
Cleaves DNA at double-stranded (DG)n.(DC)n and at single-stranded (DC)n tracts. In addition to deoxyribonuclease activities, also has ribonuclease (RNase) and RNase H activities. Capable of generating the RNA primers required by DNA polymerase gamma to initiate replication of mitochondrial DNA (By similarity).